Pathway: nitric oxide reduction
Organism: Escherichia fergusonii (strain ATCC 35469 / DSM 13698 / CCUG 18766 / IAM 14443 / JCM 21226 / LMG 7866 / NBRC 102419 / NCTC 12128 / CDC 0568-73)

Class: Nitrogen metabolism

Member: Anaerobic nitric oxide reductase transcription regulator NorR, gene norR (EFER_0369), UniProt B7LW25
  Function: Required for the expression of anaerobic nitric oxide (NO) reductase, acts as a transcriptional activator for at least the norVW operon. Activation also requires sigma-54.
  Evidence for the pathway: by sequence model
Member: Nitric oxide reductase FlRd-NAD(+) reductase, gene norW (EFER_0367), UniProt B7LW23, EC 1.18.1.-
  2 reduced [nitric oxide reductase rubredoxin domain] + NAD(+) + H(+) = 2 oxidized [nitric oxide reductase rubredoxin domain] + NADH [RHEA:42960]
  Cofactors: FAD
  Location: Cytoplasm
  Function: One of at least two accessory proteins for anaerobic nitric oxide (NO) reductase. Reduces the rubredoxin moiety of NO reductase.
  Evidence for the pathway: by sequence model
